1-deoxy-D-xylulose 5-phosphate biosynthesis in Haemophilus ducreyi (strain 35000HP / ATCC 700724)

Class: Metabolic intermediate biosynthesis

Sub-pathway: 1-deoxy-D-xylulose 5-phosphate from D-glyceraldehyde 3-phosphate and pyruvate
Step 1 of 1: 1-deoxy-D-xylulose-5-phosphate synthase, gene dxs (HD_0441), UniProt Q7VNP7, EC 2.2.1.7
  D-glyceraldehyde 3-phosphate + pyruvate + H(+) = 1-deoxy-D-xylulose 5-phosphate + CO2 [RHEA:12605]
  Cofactors: Mg(2+), thiamine diphosphate
  Evidence for the pathway: by sequence model
